SEC23IP (SEC23 interacting protein)
Signalling relations curated in SPIKE. Organism: Homo sapiens.

Interacts with: ALG2 [PMID 17196169]